# SH2D2A (SH2 domain containing 2A)

Organism: Homo sapiens
Source: PhosphoSitePlus regulatory sites

Modified sites with a known effect (3):
- Y280 phosphorylation: PKPSNPIyNEPDEPI | function: molecular association, regulation | protein binding: Lck (induced) | PMID 18541536
- Y290 phosphorylation: PDEPIAFyAMGRGSP | function: molecular association, regulation | protein binding: Lck (induced) | PMID 18541536
- Y305 phosphorylation: GEAPSNIyVEVEDEG | function: molecular association, regulation | protein binding: Lck (induced) | PMID 18541536

Protein type: Adaptor/scaffold
UniProt: Q9NP31
